Organism: Homo sapiens

Receptors in cell-cell communication lists:
1. RARA (Retinoic acid receptor alpha): listed by MetaLinksDB; metabolite binding; score 800; metabolite activation
2. RARB (Retinoic acid receptor beta): listed by MetaLinksDB; metabolite binding; score 800; metabolite activation
3. RARG (Retinoic acid receptor gamma): listed by MetaLinksDB; metabolite binding; score 800; metabolite activation
4. RXRA (Retinoic acid receptor RXR-alpha): listed by MetaLinksDB; metabolite binding; score 800; metabolite activation
5. RXRB (Retinoic acid receptor RXR-beta): listed by MetaLinksDB; metabolite binding; score 800; metabolite activation
6. RXRG (Retinoic acid receptor RXR-gamma): listed by MetaLinksDB; metabolite binding; score 800; metabolite activation

Ligand: Acitretin